Neurotrophin3 promotes hepatocellular carcinoma apoptosis through the JNK and P38 MAPK pathways
Neurotrophin3 promotes hepatocellular carcinoma apoptosis through the JNK and P38 MAPK pathways. Zhangshuo Yang, et al. Int J Biol Sci. 2022;18(15):5963-5977. PMC9576519, F9

A model of the regulatory mechanisms of NTF3 in HCC. c-Jun promotes NTF3 transcription.Entinostat can control the NTF3/p75NTR pathway. NTF3 interacted with p75NTR to facilitate the JNK/P38 MAPK and promote cell apoptosis in HCC.

Automatic matches of the figure's words to Homo sapiens gene names (unchecked): NTF3, HDAC3, HDAC1
